iIS312: *Glycerolipid Metabolism
Organism: Trypanosoma cruzi Dm28c
2 reactions and 2 genes.

1. Alcohol dehydrogenase (glycerol), EC 1.1.1.72, 1.1.1.21
   D-Glyceraldehyde + H+ + Nicotinamide adenine dinucleotide - reduced ⇌ Glycerol + Nicotinamide adenine dinucleotide  (cytosol)
   Genes: TCDM_02375

2. Dihydroxyacetone kinase, EC 2.7.1.29
   ATP C10H12N5O13P3 + Dihydroxyacetone → ADP C10H12N5O10P2 + Dihydroxyacetone phosphate + H+  (cytosol)
   Genes: TCDM_00153